Pathway figure: Cholesterol biosynthesis pathway and gene expression identified through RNA-seq
Paper: Transcriptomic response to soybean meal-based diets as the first formulated feed in juvenile yellow perch (Perca flavescens). Megan M. Kemski, et al. Sci Rep. 2020;10:3998. PMC7055240, F3
Possible Homo sapiens genes, matched automatically to the figure's text: ACLY, AACS, HMGCR, MVK, PMVK, MVD, FDPS, DHCR24, DHCR7, LSS, HSD17B7, NSDHL

Caption: Cholesterol biosynthesis pathway and gene expression identified through RNA-seq. Major metabolic intermediates of the cholesterol biosynthesis pathway are presented along with reaction facilitating enzymes in boxes. RNA-seq results of the Log2(fold change) for SBM compared to FM for enzymes that were found to be significantly different are provided. Color scale bar describes the various colors presented in the pathway.
